Organism: Homo sapiens
Source: CollecTRI2
Regulator class: DNA-binding transcription factor
Content: signed links from curated resources and from text mining of abstracts (ExTRI2); counts in brackets are statements of an increase or a decrease

Activated targets (97):
- UVRAG (UV radiation resistance associated): SIGNOR (2 up, 0 down); PMID 24448649
- CTSL (cathepsin L): ExTRI2; PMID 34660181
- GOLGB1 (golgin B1): ExTRI2 (2 up, 0 down); PMID 36705569
- UPP1 (uridine phosphorylase 1): NTNU Curated; PMID 23288701
- IRS1 (insulin receptor substrate 1): ExTRI2; PMID 30061365
- SLTM (SAFB like transcription modulator): ExTRI2 (5 up, 0 down); PMID 35628499, 32541316, 17283122, 19472090, 29216400
- HAMP (hepcidin antimicrobial peptide): ExTRI2; PMID 36062805
- EWSR1 (EWS RNA binding protein 1): ExTRI2; PMID 31774608
- INSIG1 (insulin induced gene 1): ExTRI2; PMID 16327801
- DCT (dopachrome tautomerase): ExTRI2, NTNU Curated (2 up, 0 down); PMID 12032083
- WIPI1 (WD repeat domain, phosphoinositide interacting 1): SIGNOR (2 up, 0 down); PMID 24448649
- GLA (galactosidase alpha): SIGNOR (2 up, 0 down); PMID 24448649
- CYP17A1 (cytochrome P450 family 17 subfamily A member 1): NTNU Curated; PMID 23288701
- PTEN (phosphatase and tensin homolog): ExTRI2; PMID 34521439
- SCD (stearoyl-CoA desaturase): ExTRI2; PMID 35485210
- PPARGC1A (PPARG coactivator 1 alpha): ExTRI2 (2 up, 1 down); PMID 25736533, 29893999, 26999124, 27913603
- SULT1C2 (sulfotransferase family 1C member 2): GOA; PMID 21209915
- TSC22D1 (TSC22 domain family member 1): ExTRI2; PMID 20713358
- GCK (glucokinase): ExTRI2 (6 up, 0 down); PMID 23269357
- PROX1 (prospero homeobox 1): ExTRI2; PMID 33298956
- GBA1 (glucosylceramidase beta 1): SIGNOR (2 up, 0 down); PMID 24448649
- CLCN3 (Cl-/H+ antiporter 3): SIGNOR (2 up, 0 down); PMID 24448649
- NRF1 (nuclear respiratory factor 1): ExTRI2; PMID 34345304
- SERPINE1 (serpin family E member 1): ExTRI2, NTNU Curated (13 up, 0 down); PMID 12551947, 9765209, 10636910, 11313942, 10557285, 10973944
- ADIPOQ (adiponectin, C1Q and collagen domain containing): ExTRI2 (3 up, 0 down); PMID 28483914
- USO1 (USO1 vesicle transport factor): ExTRI2 (2 up, 0 down); PMID 36705569
- COL1A2 (collagen type I alpha 2 chain): ExTRI2; PMID 20713358
- GABARAPL1 (GABA type A receptor associated protein like 1): SIGNOR (2 up, 0 down); PMID 24448649
- UCP1 (uncoupling protein 1): ExTRI2; PMID 23885019
- POLD3 (DNA polymerase delta 3, accessory subunit): ExTRI2; PMID 12748276
- CD63 (CD63 molecule): SIGNOR (2 up, 0 down); PMID 24448649
- CTSD (cathepsin D): SIGNOR (2 up, 0 down); PMID 24448649
- CD274 (CD274 molecule): ExTRI2 (4 up, 1 down); PMID 34358517, 33145941, 34748924
- FLCN (folliculin): ExTRI2, SIGNOR (4 up, 0 down); PMID 24448649, 31404503, 32049013
- CHEK1 (checkpoint kinase 1): ExTRI2; PMID 34858180
- CLDN14 (claudin 14): ExTRI2 (2 up, 0 down); PMID 21454667
- TYR (tyrosinase): ExTRI2, GEREDB (3 up, 0 down); PMID 10707962
- GOLGA2 (golgin A2): ExTRI2 (2 up, 0 down); PMID 36705569
- BEST1 (bestrophin 1): ExTRI2, NTNU Curated (2 up, 0 down); PMID 17085443
- TGFB1 (transforming growth factor beta 1): ExTRI2, CytReg (3 up, 0 down); PMID 21389977, 25048860
- GNA15 (G protein subunit alpha 15): ExTRI2; PMID 21454667
- ATP6V0D1 (ATPase H+ transporting V0 subunit d1): SIGNOR (2 up, 0 down); PMID 24448649
- PPARG (peroxisome proliferator activated receptor gamma): ExTRI2 (2 up, 0 down); PMID 28483914, 29030472
- RRAGC (Ras related GTP binding C): SIGNOR (2 up, 0 down); PMID 24448649
- GYG1 (glycogenin 1): ExTRI2; PMID 32049013
- ATG9B (autophagy related 9B): SIGNOR (2 up, 0 down); PMID 24448649
- ETS1 (ETS proto-oncogene 1, transcription factor): ExTRI2; PMID 7657162
- ATG16L1 (autophagy related 16 like 1): SIGNOR (2 up, 0 down); PMID 24448649
- CTSS (cathepsin S): SIGNOR (2 up, 0 down); PMID 24448649
- GYS1 (glycogen synthase 1): ExTRI2; PMID 32049013
- MYH7 (myosin heavy chain 7): ExTRI2 (2 up, 0 down); PMID 34744144
- CHEK2 (checkpoint kinase 2): ExTRI2; PMID 34858180
- MAFB (MAF bZIP transcription factor B): ExTRI2 (2 up, 0 down); PMID 19332055
- ESYT1 (extended synaptotagmin 1): ExTRI2; PMID 33637706
- VEGFA (vascular endothelial growth factor A): ExTRI2, NTNU Curated; PMID 22419845
- CTSK (cathepsin K): ExTRI2, NTNU Curated (2 up, 0 down); PMID 11331755, 21602817, 34069976, 12652657
- SLC34A1 (solute carrier family 34 member 1): ExTRI2, GEREDB; PMID 11473618, 10497181
- SMAD7 (SMAD family member 7): ExTRI2, NTNU Curated (2 up, 0 down); PMID 10973944
- COG8 (component of oligomeric golgi complex 8): ExTRI2 (2 up, 0 down); PMID 26045774, 24339735
- RRAGD (Ras related GTP binding D): ExTRI2 (2 up, 0 down); PMID 33459596, 30843872
- HK2 (hexokinase 2): ExTRI2; PMID 16327801
- FCER1A (Fc epsilon receptor Ia): ExTRI2; PMID 22360977
- ATF4 (activating transcription factor 4): ExTRI2; PMID 26813791
- CTSA (cathepsin A): SIGNOR (2 up, 0 down); PMID 24448649
- SP1 (Sp1 transcription factor): GEREDB; PMID 7657162
- GAA (alpha glucosidase): SIGNOR (2 up, 0 down); PMID 24448649
- IRS2 (insulin receptor substrate 2): ExTRI2, GEREDB (4 up, 0 down); PMID 17279346, 16327801, 22297304, 23885019
- TRIM63 (tripartite motif containing 63): ExTRI2 (2 up, 0 down); PMID 33519497
- SQSTM1 (sequestosome 1): ExTRI2; PMID 34660181
- MCOLN1 (mucolipin TRP cation channel 1): SIGNOR (2 up, 0 down); PMID 24448649
- CTSB (cathepsin B): ExTRI2; PMID 34660181
- TMED6 (transmembrane p24 trafficking protein 6): ExTRI2; PMID 26045774
- CLCN7 (Cl-/H+ antiporter 7): SIGNOR (2 up, 0 down); PMID 24448649
- ACP5 (acid phosphatase 5, tartrate resistant): ExTRI2, GOA; PMID 21209915, 14962802
- MYH9 (myosin heavy chain 9): SIGNOR (2 up, 0 down); PMID 11467950
- MAP1LC3A (microtubule associated protein 1 light chain 3 alpha): ExTRI2; PMID 34660181
- GPNMB (glycoprotein nmb): ExTRI2, GOA (6 up, 0 down); PMID 21209915, 27979841, 33459596, 31043488, 37331486, 35072947, 37095531
- CD40LG (CD40 ligand): ExTRI2, GEREDB (5 up, 0 down); PMID 16936731
- NMRK2 (nicotinamide riboside kinase 2): ExTRI2 (4 up, 0 down); PMID 35447281, 37770905
- NR1H3 (nuclear receptor subfamily 1 group H member 3): ExTRI2; PMID 31678621
- ERF (ETS2 repressor factor): ExTRI2 (3 up, 0 down); PMID 9765209
- LAMP1 (lysosome associated membrane protein 1): SIGNOR (2 up, 0 down); PMID 24448649
- LINC01606 (long independently transcribed non-coding RNA 1606): ExTRI2; PMID 35485210
- IGHD (immunoglobulin heavy constant delta): ExTRI2 (4 up, 0 down); PMID 14660676, 1685140, 7479029, 2044953, 8972181, 19158090, 1827916, 1899229
- CDH1 (cadherin 1): ExTRI2, GEREDB (5 up, 0 down); PMID 15994295, 25048860
- HEXA (hexosaminidase subunit alpha): SIGNOR (2 up, 0 down); PMID 24448649
- ATP6V1C1 (ATPase H+ transporting V1 subunit C1): SIGNOR (2 up, 0 down); PMID 24448649
- HMOX1 (heme oxygenase 1): ExTRI2; PMID 35396773
- NR1D1 (nuclear receptor subfamily 1 group D member 1): ExTRI2; PMID 31126958, 31318631
- HOXD-AS2 (HOXD cluster antisense RNA 2): ExTRI2 (3 up, 0 down); PMID 35269968
- FNIP2 (folliculin interacting protein 2): GOA; PMID 21209915
- CTSF (cathepsin F): SIGNOR (2 up, 0 down); PMID 24448649
- ATP6V0D2 (ATPase H+ transporting V0 subunit d2): SIGNOR (2 up, 0 down); PMID 24448649
- MET (MET proto-oncogene, receptor tyrosine kinase): ExTRI2; PMID 32541316
- ASAH1 (N-acylsphingosine amidohydrolase 1): GOA; PMID 21209915
- AKT1 (AKT serine/threonine kinase 1): ExTRI2; PMID 16327801
- CDKN1A (cyclin dependent kinase inhibitor 1A): ExTRI2 (2 up, 0 down); PMID 19422821, 18358634

Repressed targets (12):
- MYOD1 (myogenic differentiation 1): ExTRI2; PMID 23211595
- ABCA1 (ATP binding cassette subfamily A member 1): ExTRI2 (1 up, 1 down); PMID 31678621
- PNPLA2 (patatin like domain 2, triacylglycerol lipase): ExTRI2, NTNU Curated (0 up, 3 down); PMID 23885019
- TP53 (tumor protein p53): ExTRI2 (1 up, 1 down); PMID 8441640, 30520728
- G6PC1 (glucose-6-phosphatase catalytic subunit 1): ExTRI2; PMID 23269357
- TXNIP (thioredoxin interacting protein): ExTRI2, NTNU Curated (0 up, 2 down); PMID 24037087
- SREBF1 (sterol regulatory element binding transcription factor 1): ExTRI2; PMID 35420934
- CDK1 (cyclin dependent kinase 1): ExTRI2; PMID 34858180
- INS (insulin): ExTRI2 (0 up, 2 down); PMID 37712288
- MYOG (myogenin): ExTRI2 (1 up, 3 down); PMID 23211595, 37435895
- ABCG1 (ATP binding cassette subfamily G member 1): ExTRI2 (1 up, 1 down); PMID 31678621
- CCNB1 (cyclin B1): ExTRI2; PMID 34858180

Targets with no sign in the literature, given a positive sign by the database's default rules (8):
- YAP1 (Yes1 associated transcriptional regulator): ExTRI2; PMID 33913810
- ASPSCR1 (ASPSCR1 tether for SLC2A4, UBX domain containing): ExTRI2; PMID 15782069, 37873234
- EIF4EBP3 (eukaryotic translation initiation factor 4E binding protein 3): ExTRI2; PMID 27319316
- CITED1 (Cbp/p300 interacting transactivator with ED-rich tail 1): ExTRI2; PMID 9721210
- SCARB2 (scavenger receptor class B member 2): ExTRI2; PMID 35987341
- FOLH1 (folate hydrolase 1): ExTRI2; PMID 37471632
- ESRRB (estrogen related receptor beta): ExTRI2; PMID 30733432, 23582324
- PARP1 (poly(ADP-ribose) polymerase 1): ExTRI2; PMID 34521439

Regulator: TFE3 (transcription factor binding to IGHM enhancer 3)
